MAP1LC3C (Homo sapiens): relations recorded in Comparative Toxicogenomics Database
Pathway Commons computed the links between genes from records about chemicals. Many just mean that two genes share a chemical or a treatment in the cited papers.

MAP1LC3C has its expression controlled by INS [PMID 28628672]; NOG [PMID 27188386]; TNF [PMID 33609687].
MAP1LC3C is affected by 3-isobutyl-1-methyl-7H-xanthine [PMID 28628672]; 5-aza-2'-deoxycytidine [PMID 23300844]; Resveratrol [PMID 23557933]; aflatoxin B1 [PMID 27153756]; belinostat [PMID 26272509]; bisphenol A [PMID 28628672]; cisplatin [PMID 23300844]; clothianidin [PMID 31626844]; dexamethasone [PMID 28628672]; dorsomorphin [PMID 27188386]; indometacin [PMID 28628672]; methylmercury chloride [PMID 26272509, 28001369]; panobinostat [PMID 26272509, 27188386]; phenylmercury acetate [PMID 27188386]; thimerosal [PMID 27188386]; trichostatin A [PMID 26272509, 26705709]; trovafloxacin [PMID 33609687]; valproic acid [PMID 23179753, 28001369, 29154799]; vorinostat [PMID 26272509, 27188386].